Ortholog: fructose-1,6-bisphosphatase I / sedoheptulose-1,7-bisphosphatase
KEGG ortholog K01086
Symbol: fbp-SEBP
EC: 3.1.3.11, 3.1.3.37

Reactions catalysed:
D-Fructose 1,6-bisphosphate + H2O <=> D-Fructose 6-phosphate + Orthophosphate (R00762)
Sedoheptulose 1,7-bisphosphate + H2O <=> Sedoheptulose 7-phosphate + Orthophosphate (R01845)
beta-D-Fructose 1,6-bisphosphate + H2O <=> beta-D-Fructose 6-phosphate + Orthophosphate (R04780)

Pathways:
Glycolysis / Gluconeogenesis (map00010)
Pentose phosphate pathway (map00030)
Fructose and mannose metabolism (map00051)
Methane metabolism (map00680)
Carbon fixation in photosynthetic organisms (map00710)
Metabolic pathways (map01100)
Biosynthesis of secondary metabolites (map01110)
Microbial metabolism in diverse environments (map01120)
Carbon metabolism (map01200)

Modules:
Gluconeogenesis, oxaloacetate => fructose-6P (M00003)
Reductive pentose phosphate cycle (Calvin cycle) (M00165)

Functional classification:
Enzymes > 3. Hydrolases > 3.1  Acting on ester bonds > 3.1.3  Phosphoric-monoester hydrolases > 3.1.3.11  fructose-bisphosphatase
Enzymes > 3. Hydrolases > 3.1  Acting on ester bonds > 3.1.3  Phosphoric-monoester hydrolases > 3.1.3.37  sedoheptulose-bisphosphatase

Cross-references:
COG: COG0158
GO: 0042132 0050278

References:
Yoo JG and Bowien B. Analysis of the cbbF genes from Alcaligenes eutrophus that encode fructose-1,6-/sedoheptulose-1,7-bisphosphatase. Curr Microbiol 31:55-61 (1995) PMID:7767230
